MNXR175310: NADH-linked aquacobalamin reductase

Reaction: NADH (MNXM10) + 2 Aquacobalamin (MNXM1106043) = 2 Vitamin B12r (MNXM1104738) + NAD(+) (MNXM8)
Not balanced or not checked.
Compounds:
- NADH (MNXM10; chebi:57945), C21H27N7O14P2, charge -2, SMILES NC(=O)C1=CN([C@@H]2O[C@H](COP(=O)([O-])OP(=O)([O-])OC[C@H]3O[C@@H](N4C=NC5=C4N=CN=C5N)[C@H](O)[C@@H]3O)[C@@H](O)[C@H]2O)C=CC1
- Aquacobalamin (MNXM1106043; seedM:cpd00730), C62H89CoN13O15P, charge 0, SMILES CC1=C(C)C=C2C(=C1)N1C=[N+]2[C@H]2O[C@H](CO)[C@@H](OP(=O)([O-])O[C@H](C)CNC(=O)CC[C@@]3(C)C4=C(C)C5=C(CCC(N)=O)C(C)(C)C6=CC7=C(CCC(N)=O)[C@](C)(CC(N)=O)C8=C(C)C9=C(CCC(N)=O)[C@](C)(CC(N)=O)[C@]%10(C)[C@@H]([C@@H]3CC(N)=O)[NH+]4[Co-3]1(O)(N9%10)([NH+]65)[NH+]78)[C@H]2O
- Vitamin B12r (MNXM1104738; seedM:cpd00423), C62H87CoN13O14P, charge -1, SMILES CC1=C(C)C=C2C(=C1)N1C=[N+]2[C@H]2O[C@H](CO)[C@@H](OP(=O)([O-])O[C@H](C)CNC(=O)CC[C@@]3(C)C4=C(C)C5=[N+]6C(=CC7=C(CCC(N)=O)[C@](C)(CC(N)=O)C8=C(C)C9=[N+]%10[C@@](C)([C@@H]([C@@H]3CC(N)=O)N4[Co-3]16%10N78)[C@@](C)(CC(N)=O)[C@@H]9CCC(N)=O)C(C)(C)[C@@H]5CCC(N)=O)[C@H]2O
- NAD(+) (MNXM8; chebi:57540), C21H26N7O14P2, charge -1, SMILES NC(=O)C1=CC=C[N+]([C@@H]2O[C@H](COP(=O)([O-])OP(=O)([O-])OC[C@H]3O[C@@H](N4C=NC5=C4N=CN=C5N)[C@H](O)[C@@H]3O)[C@@H](O)[C@H]2O)=C1
EC numbers: 1.16.1.3 (Deleted entry)

The same reaction in each source database:
- ModelSEED rxn19173 (NADH-linked aquacobalamin reductase; AQUACOBALAMIN-REDUCTASE-RXN.c; B12a reductase; NADH2:cob(III)alamin oxidoreductase; aquacobalamin reductase; aquocobalamin reductase; cob(II)alamin:NAD+ oxidoreductase; vitamin B12a reductase): NAD + 2 Vitamin B12r = NADH + 2 Aquacobalamin
